Caption: Mechanisms of action of biofunctional polar lipids with UFA (MUFA or ω-3-PUFA) in their structures, derived from fish and their by-products, against thrombo-inflammatory signaling and associated inflammatory cell responses and manifestations. (Red colors: representative signaling of thrombo-inflammatory stimuli induced by the presence of several risk factors, such as those of PAF and thrombin, which, via the pathways shown, propagate the inflammatory cell responses. Blue colors: bioactive polar lipids (PLs) rich in UFA (MUFA or ω3-PUFA) from fish or their by-products can beneficially affect all these signaling pathways and transcription factors and thus further inhibit the expression of thrombo-inflammatory genes and associated cell responses (the blue X represents an inhibitory effect on a pathway and/or an enzyme and/or a receptor and/or a transcription factor and/or the expression of thrombo-inflammatory genes by fish-derived bioactive polar lipids, as indicated by the blue arrows). Abbreviations: UFA = unsaturated fatty acid; MUFA = monounsaturated fatty acids; PUFA = polyunsaturated fatty acids; PAF = platelet-activating factor; GPCMR = G-protein-coupled membrane receptors; PAF-R = PAF-receptor; PAR = protease-activated receptors for thrombin; PAF-CPT and LPCAT = the basic biosynthetic enzymes of the two distinct pathways of PAF-synthesis, PAF-cholinephosphotransferase and lyso-phosphatidylcholine acetyltransferase 2, respectively; cPLA = cytoplasmic phospholipase A2; MAPK = mitogen-activated protein kinase; IP3 = inositol trisphosphate; OA = oleic acid; ALA = alpha-linolenic acid; COX = cyclooxygenase; NF-kB = nuclear factor kappa beta; IKB = inhibitor of NF-kB; ROS = reactive oxygen species; PL = polar lipids; Ox-PL = oxidized phospholipids; ADP = adenosine diphosphate; PLCβ = phospholipase C beta (Cell/nucleus membranes/structures depicted were reproduced from https://mindthegraph.com/ and https://smart.servier.com/, both accessed 25 June 2025. Information on the mechanisms involved and the activities of fish PLs were retrieved from Tsoupras et al., 2022 [196])
Paper: A Comprehensive Review on the Valorization of Bioactives from Marine Animal By-Products for Health-Promoting, Biofunctional Cosmetics. Sofia Neonilli A. Papadopoulou, et al. Mar Drugs. 2025 Aug;23(8). PMC12387386, F9
Pathway figure: Action of biofunctional polar lipids with UFA (MUFA or omega-3-PUFA) in their structures, derived from fish and their by-products, against thrombo-inflammatory signaling and associated inflammatory cell responses and manifestations
